Reaction: dodecanoate + sn-glycerol 3-phosphate = 2-dodecanoyl-sn-glycerol 3-phosphate + H2O
Not balanced or not checked.

The same reaction in each source database:
- BiGG: Dodecanoate (n-C12:0) + Glycerol 3-phosphate + 2 H+ = 2-dodecanoyl-sn-glycerol 3-phosphate + H2O H2O
- ModelSEED: H2O + 2-dodecanoyl-sn-glycerol 3-phosphate = 2 H+ + Glycerol-3-phosphate + ddca

Names: Lysophospholipase L2 (2-acylglycerophosphotidate, n-C12:0); LPLIPAL2A120; lysophospholipase
EC numbers: 3.1.1.5 (lysophospholipase)
Source identifiers: BiGG LPLIPAL2A120, ModelSEED rxn08817
MetaNetX MNXR101162
